Equation: L-lysine + acetyl-CoA = N(6)-acetyl-L-lysine + CoA + H(+)
Left side:
- L-lysine [L-lysinium(1+)]: CHEBI:32551; formula C6H15N2O2, charge 1; SMILES [NH3+]CCCC[C@H]([NH3+])C(=O)[O-]
- acetyl-CoA [acetyl-CoA(4−)]: CHEBI:57288; formula C23H34N7O17P3S, charge -4; SMILES CC(=O)SCCNC(=O)CCNC(=O)[C@H](O)C(C)(C)COP(=O)([O-])OP(=O)([O-])OC[C@H]1O[C@@H](n2cnc3c(N)ncnc32)[C@H](O)[C@@H]1OP(=O)([O-])[O-]
Right side:
- N(6)-acetyl-L-lysine [N6-acetyl-L-lysine zwitterion]: CHEBI:58260; formula C8H16N2O3, charge 0; SMILES CC(=O)NCCCC[C@H]([NH3+])C(=O)[O-]
- CoA [coenzyme A(4−)]: CHEBI:57287; formula C21H32N7O16P3S, charge -4; SMILES CC(C)(COP(=O)([O-])OP(=O)([O-])OC[C@H]1O[C@@H](n2cnc3c(N)ncnc32)[C@H](O)[C@@H]1OP(=O)([O-])[O-])[C@@H](O)C(=O)NCCC(=O)NCCS
- H(+) [hydron]: CHEBI:15378; formula H, charge 1; SMILES [H+]
Reaction SMILES (left to right): [NH3+]CCCC[C@H]([NH3+])C(=O)[O-].CC(=O)SCCNC(=O)CCNC(=O)[C@H](O)C(C)(C)COP(=O)([O-])OP(=O)([O-])OC[C@H]1O[C@@H](N2C=NC3=C2N=CN=C3N)[C@H](O)[C@@H]1OP(=O)([O-])[O-]>>CC(=O)NCCCC[C@H]([NH3+])C(=O)[O-].CC(C)(COP(=O)([O-])OP(=O)([O-])OC[C@H]1O[C@@H](N2C=NC3=C2N=CN=C3N)[C@H](O)[C@@H]1OP(=O)([O-])[O-])[C@@H](O)C(=O)NCCC(=O)NCCS.[H+]
Status: approved, chemically balanced.

Enzymes curated in Swiss-Prot (1 proteins, 1 organisms):
- Yarrowia lipolytica (strain CLIB 122 / E 150) (Yeast) (Candida lipolytica): LYC1 (P41929; physiological direction left-to-right; experimental; PMID:8082161)

Literature: PMID:8257283, PMID:8082161, PMID:1682209

Enzyme classification: EC 2.3.1.306, acetyl-CoA:lysine N(6)-acetyltransferase
Gene Ontology function: GO:0090595 L-lysine N6-acetyltransferase activity
Cross-references: MetaCyc LYSACET-RXN; KEGG R00454
Rhea entry RHEA:69476.
